Regulated entity: SMAD2/SMAD4
Type: complex
Organism: Homo sapiens
Identifier: SIGNOR-C8
Members: SMAD4, SMAD2

Curated causal relations that act on it:
1. TGFb (protein family: TGFB1, TGFB3, TGFB2) increases the expression of SMAD2/SMAD4 (complex) by transcriptional regulation (indirect).
  Evidence (PMID 30017632; Homo sapiens): Transforming growth factor-β1 (TGF-β1) is considered as a crucial mediator in tissue fibrosis and causes tissue scarring largely by activating its downstream small mother against decapentaplegic (Smad) signaling. Different TGF-β signalings play different roles in fibrogenesis. TGF-β1 directly activates Smad signaling which triggers pro-fibrotic gene overexpression. Excessive studies have demonstrated that dysregulation of TGF-β1/Smad pathway was an important pathogenic mechanism in tissue fibrosis. Smad2 and Smad3 are the two major downstream regulator that promote TGF-β1-mediated tissue fibrosis, while Smad7 serves as a negative feedback regulator of TGF-β1/Smad pathway thereby protects against TGF-β1-mediated fibrosis.
2. SKI (Ski oncogene) down-regulates the activity of SMAD2/SMAD4 (complex) by binding.
  Evidence (PMID 12793438; Homo sapiens, melanoma cell): The ski and snon protein family associate with and repress the activity of smad2, smad3, and smad4, three members of the tgf-fl signaling pathway
3. SKIL (Ski-like protein) down-regulates the activity of SMAD2/SMAD4 (complex) by binding.
  Evidence (PMID 12793438; Homo sapiens, melanoma cell): The ski and snon protein family associate with and repress the activity of smad2, smad3, and smad4, three members of the tgf-fl signaling pathway
4. SMAD2 (SMAD family member 2) is a component of SMAD2/SMAD4 (complex); regulator modified by phosphorylation:Ser465;Ser467.
  Evidence (PMID 11274206; Homo sapiens): the receptor-regulated Smad, such as Smad2, forms a heterocomplex with the co-mediator Smad, Smad4
5. SMAD4 (SMAD family member 4) is a component of SMAD2/SMAD4 (complex).
  Evidence (PMID 11274206; Homo sapiens): the receptor-regulated Smad, such as Smad2, forms a heterocomplex with the co-mediator Smad, Smad4